an N(4)-{alpha-Neu5Ac-(2->6)-beta-D-Gal-(1->4)-beta-D-GlcNAc-(1->2)-alpha-D-Man-(1->3)-[beta-D-Gal-(1->4)-beta-D-GlcNAc-(1->2)-alpha-D-Man-(1->6)]-beta-D-Man-(1->4)-beta-D-GlcNAc-(1->4)-beta-D-GlcNAc}-L-asparaginyl-[protein] + UDP-N-acetyl-alpha-D-glucosamine = an N(4)-{alpha-Neu5Ac-(2->6)-beta-D-Gal-(1->4)-beta-D-GlcNAc-(1->2)-alpha-D-Man-(1->3)-[beta-D-GlcNAc-(1->3)-beta-D-Gal-(1->4)-beta-D-GlcNAc-(1->2)-alpha-D-Man-(1->6)]-beta-D-Man-(1->4)-beta-D-GlcNAc-(1->4)-beta-D-GlcNAc}-L-asparaginyl-[protein] + UDP + H(+)
Rhea reaction RHEA:82955

Left side:
- an N(4)-{alpha-Neu5Ac-(2->6)-beta-D-Gal-(1->4)-beta-D-GlcNAc-(1->2)-alpha-D-Man-(1->3)-[beta-D-Gal-(1->4)-beta-D-GlcNAc-(1->2)-alpha-D-Man-(1->6)]-beta-D-Man-(1->4)-beta-D-GlcNAc-(1->4)-beta-D-GlcNAc}-L-asparaginyl-[protein]: GENERIC:20024; reactive part an N(4)-{alpha-Neu5Ac-(2->6)-beta-D-Gal-(1->4)-beta-D-GlcNAc-(1->2)-alpha-D-Man-(1->3)-[beta-D-Gal-(1->4)-beta-D-GlcNAc-(1->2)-alpha-D-Man-(1->6)]-beta-D-Man-(1->4)-beta-D-GlcNAc-(1->4)-beta-D-GlcNAc}-L-Asn residue (CHEBI:232682)
- UDP-N-acetyl-alpha-D-glucosamine [UDP-N-acetyl-α-D-glucosamine(2−)]: CHEBI:57705; formula C17H25N3O17P2, charge -2; SMILES CC(=O)N[C@H]1[C@@H](OP(=O)([O-])OP(=O)([O-])OC[C@H]2O[C@@H](n3ccc(=O)[nH]c3=O)[C@H](O)[C@@H]2O)O[C@H](CO)[C@@H](O)[C@@H]1O
Right side:
- an N(4)-{alpha-Neu5Ac-(2->6)-beta-D-Gal-(1->4)-beta-D-GlcNAc-(1->2)-alpha-D-Man-(1->3)-[beta-D-GlcNAc-(1->3)-beta-D-Gal-(1->4)-beta-D-GlcNAc-(1->2)-alpha-D-Man-(1->6)]-beta-D-Man-(1->4)-beta-D-GlcNAc-(1->4)-beta-D-GlcNAc}-L-asparaginyl-[protein]: GENERIC:20025; reactive part an N(4)-{alpha-Neu5Ac-(2->6)-beta-D-Gal-(1->4)-beta-D-GlcNAc-(1->2)-alpha-D-Man-(1->3)-[beta-D-GlcNAc-(1->3)-beta-D-Gal-(1->4)-beta-D-GlcNAc-(1->2)-alpha-D-Man-(1->6)]-beta-D-Man-(1->4)-beta-D-GlcNAc-(1->4)-beta-D-GlcNAc}-L-Asn residue (CHEBI:232683)
- UDP [UDP(3−)]: CHEBI:58223; formula C9H11N2O12P2, charge -3; SMILES O=c1ccn([C@@H]2O[C@H](COP(=O)([O-])OP(=O)([O-])[O-])[C@@H](O)[C@H]2O)c(=O)[nH]1
- H(+) [hydron]: CHEBI:15378; formula H, charge 1; SMILES [H+]
Reaction SMILES (left to right): *N[C@@H](CC(=O)N[C@@H]1O[C@H](CO)[C@@H](O[C@@H]2O[C@H](CO)[C@@H](O[C@@H]3O[C@H](CO[C@H]4O[C@H](CO)[C@@H](O)[C@H](O)[C@@H]4O[C@@H]4O[C@H](CO)[C@@H](O[C@@H]5O[C@H](CO)[C@H](O)[C@H](O)[C@H]5O)[C@H](O)[C@H]4NC(C)=O)[C@@H](O)[C@H](O[C@H]4O[C@H](CO)[C@@H](O)[C@H](O)[C@@H]4O[C@@H]4O[C@H](CO)[C@@H](O[C@@H]5O[C@H](CO[C@]6(C(=O)[O-])C[C@H](O)[C@@H](NC(C)=O)[C@]([H])([C@H](O)[C@H](O)CO)O6)[C@H](O)[C@H](O)[C@H]5O)[C@H](O)[C@H]4NC(C)=O)[C@@H]3O)[C@H](O)[C@H]2NC(C)=O)[C@H](O)[C@H]1NC(C)=O)C(*)=O.CC(=O)N[C@H]1[C@@H](OP(=O)([O-])OP(=O)([O-])OC[C@H]2O[C@@H](N3C=CC(=O)NC3=O)[C@H](O)[C@@H]2O)O[C@H](CO)[C@@H](O)[C@@H]1O>>*N[C@@H](CC(=O)N[C@@H]1O[C@H](CO)[C@@H](O[C@@H]2O[C@H](CO)[C@@H](O[C@@H]3O[C@H](CO[C@H]4O[C@H](CO)[C@@H](O)[C@H](O)[C@@H]4O[C@@H]4O[C@H](CO)[C@@H](O[C@@H]5O[C@H](CO)[C@H](O)[C@H](O[C@@H]6O[C@H](CO)[C@@H](O)[C@H](O)[C@H]6NC(C)=O)[C@H]5O)[C@H](O)[C@H]4NC(C)=O)[C@@H](O)[C@H](O[C@H]4O[C@H](CO)[C@@H](O)[C@H](O)[C@@H]4O[C@@H]4O[C@H](CO)[C@@H](O[C@@H]5O[C@H](CO[C@]6(C(=O)[O-])C[C@H](O)[C@@H](NC(C)=O)[C@]([H])([C@H](O)[C@H](O)CO)O6)[C@H](O)[C@H](O)[C@H]5O)[C@H](O)[C@H]4NC(C)=O)[C@@H]3O)[C@H](O)[C@H]2NC(C)=O)[C@H](O)[C@H]1NC(C)=O)C(*)=O.O=C1C=CN([C@@H]2O[C@H](COP(=O)([O-])OP(=O)([O-])[O-])[C@@H](O)[C@H]2O)C(=O)N1.[H+]
Status: approved, chemically balanced.
Gene Ontology function: GO:0008532 N-acetyllactosaminide beta-1,3-N-acetylglucosaminyltransferase activity
Specific form of: a beta-D-galactosyl-(1->4)-N-acetyl-beta-D-glucosaminyl derivative + UDP-N-acetyl-alpha-D-glucosamine = an N-acetyl-beta-D-glucosaminyl-(1->3)-beta-D-galactosyl-(1->4)-N-acetyl-beta-D-glucosaminyl derivative + UDP + H(+) (RHEA:14389)

Literature: PMID:38034954
